One subsystem of iND750, a genome-scale metabolic model of Saccharomyces cerevisiae S288C: 19 reactions and 9 genes.

- 2 H+ + 5-Phospho-alpha-D-ribose 1-diphosphate + Quinolinate -> CO2 + Nicotinate D-ribonucleotide + Diphosphate in the cytosol. Nicotinate-nucleotide diphosphorylase (carboxylating) (EC 2.4.2.19), encoded by BNA6. Rhea 12735, 12733; KEGG R03348; MetaNetX MNXR101980.
- ATP + H+ + Nicotinate D-ribonucleotide -> Deamino-NAD+ + Diphosphate in the cytosol. Nicotinate-nucleotide adenylyltransferase (EC 2.7.7.18, 2.7.7.1), encoded by NMA1. Rhea 22863, 22861; KEGG R03005; MetaNetX MNXR101978.
- ATP + Deamino-NAD+ + Ammonium -> AMP + H+ + NAD+ + Diphosphate in the cytosol. NAD synthase (nh3) (EC 6.3.5.1, 6.3.1.5), encoded by QNS1. Rhea 21188, 21190; KEGG R00189; MetaNetX MNXR101897.
- 2 H+ + 5-Phospho-alpha-D-ribose 1-diphosphate + Quinolinate -> CO2 + Nicotinate D-ribonucleotide + Diphosphate in the mitochondria. Nicotinate nucleotide diphosphorylase  carboxylating   mitochondrial (EC 2.4.2.19), encoded by BNA6. Rhea 12735, 12733; KEGG R03348; MetaNetX MNXR101980.
- ATP + H+ + Nicotinate D-ribonucleotide -> Deamino-NAD+ + Diphosphate in the mitochondria. Nicotinate nucleotide adenylyltransferase  mitochondrial (EC 2.7.7.18, 2.7.7.1), encoded by NMA1. Rhea 22863, 22861; KEGG R03005; MetaNetX MNXR101978.
- ATP + Deamino-NAD+ + Ammonium -> AMP + H+ + NAD+ + Diphosphate in the mitochondria. NADS1m (EC 6.3.5.1, 6.3.1.5), encoded by QNS1. Rhea 21188, 21190; KEGG R00189; MetaNetX MNXR101897.
- ATP + NAD+ -> ADP + H+ + NADP+ in the cytosol. NAD kinase (EC 2.7.1.23), encoded by UTR1 or YEF1 or POS5. Rhea 18631, 18632; KEGG R00104; MetaNetX MNXR101882.
- ATP + NAD+ -> ADP + H+ + NADP+ in the mitochondria. NAD kinase  mitochondrial (EC 2.7.1.23), encoded by YEF1 or POS5 or UTR1. Rhea 18631, 18632; KEGG R00104; MetaNetX MNXR101882.
- H2O + NAD+ -> ADPribose + H+ + Nicotinamide in the cytosol. NAD nucleosidase (EC 3.5.1.-, 3.2.2.5, 3.2.2.6), no gene assigned. Rhea 16304, 16302; KEGG R00102; MetaNetX MNXR101888.
- H2O + Nicotinamide <-> Nicotinate + Ammonium in the cytosol. Nicotinamidase (EC 3.5.1.19), encoded by PNC1. Rhea 14545, 14547; KEGG R01268; MetaNetX MNXR101977.
- H+ + Nicotinate + 5-Phospho-alpha-D-ribose 1-diphosphate -> Nicotinate D-ribonucleotide + Diphosphate in the cytosol. NAPRTase (rev) (EC 2.4.2.11), encoded by NPT1. Rhea 13394, 13393; MetaNetX MNXR101910.
- H2O + NAD+ -> ADPribose + H+ + Nicotinamide in the mitochondria. NAD nucleosidase  mitochondrial (EC 3.5.1.-, 3.2.2.5, 3.2.2.6), no gene assigned. Rhea 16304, 16302; KEGG R00102; MetaNetX MNXR101888.
- H2O + Nicotinamide <-> Nicotinate + Ammonium in the mitochondria. Nicotinamidase  reversible  mitochondrial (EC 3.5.1.19), encoded by PNC1. Rhea 14545, 14547; KEGG R01268; MetaNetX MNXR101977.
- H+ + Nicotinate + 5-Phospho-alpha-D-ribose 1-diphosphate -> Nicotinate D-ribonucleotide + Diphosphate in the mitochondria. NAPRTase  mitochondrial (EC 2.4.2.11), encoded by NPT1. Rhea 13394, 13393; MetaNetX MNXR101910.
- H2O + NADP+ -> NAD+ + Phosphate in the cytosol. NADP phosphatase (EC 3.1.3.2, 3.1.3.-, 3.1.3.1), no gene assigned. Rhea 28050, 28052; KEGG R00118; MetaNetX MNXR101798.
- H2O + NADP+ -> NAD+ + Phosphate in the mitochondria. NADP phosphatase (EC 3.1.3.2, 3.1.3.-, 3.1.3.1), no gene assigned. Rhea 28050, 28052; KEGG R00118; MetaNetX MNXR101798.
- ATP + H+ + NMN -> NAD+ + Diphosphate in the mitochondria. Nicotinamide nucleotide adenylyltransferase  mitochondrial (EC 2.7.7.18, 2.7.7.1), encoded by NMA1. Rhea 21361, 21362; KEGG R00137; MetaNetX MNXR95841.
- Adenosine + Phosphate <-> Adenine + Alpha-D-Ribose 1-phosphate in the mitochondria. Purine nucleoside phosphorylase  Adenosine   mitochondrial (EC 2.4.2.1), encoded by PNP1. Rhea 27644, 27645; KEGG R01561; MetaNetX MNXR103343.
- Guanosine + Phosphate <-> Guanine + Alpha-D-Ribose 1-phosphate in the mitochondria. Purine nucleoside phosphorylase  Guanosine   mitochondrial (EC 2.4.2.15, 2.4.2.1), encoded by PNP1. Rhea 13236, 13234; KEGG R02147; MetaNetX MNXR103345.

Subsystem: NAD Biosynthesis